RHCG (Homo sapiens): relations recorded in Comparative Toxicogenomics Database
Pathway Commons computed the links between genes from records about chemicals. Many just mean that two genes share a chemical or a treatment in the cited papers.

RHCG catalyses a step that follows the step catalysed by AOC3 [PMID 16081681, 16928804, 20462967].
RHCG controls consumption of ammonia [PMID 16928804, 20462967].
RHCG is affected by 4-(N-nitrosomethylamino)-1-(3-pyridyl)butan-1-one [PMID 19038236]; CGP 52608 [PMID 28238834]; Lactic Acid [PMID 30851411]; N(alpha)-methyl-L-tryptophan [PMID 31054353]; Resveratrol [PMID 23557933]; S-(1,2-dichlorovinyl)-L-cysteine [PMID 35811015]; acrylamide [PMID 32151602, 32763439]; aldehyde [PMID 25014914]; benzo[a]pyrene [PMID 27901495]; benzo[e]pyrene [PMID 30157460]; butanal [PMID 26079696]; cisplatin [PMID 27392435]; crocidolite asbestos [PMID 25757056]; cyclosporin A [PMID 27989131]; doxorubicin [PMID 16404146, 29803840]; hydroquinone [PMID 31256213]; lipopolysaccharide [PMID 35811015]; methapyrilene [PMID 30157460]; pentanal [PMID 26079696]; propanal [PMID 26079696]; silicon dioxide [PMID 25895662]; sodium arsenite [PMID 29301061].
RHCG is in a complex with RORA.